Data on one enzyme class from the literature (BRENDA)

Orning, L. omega-Oxidation of cysteine-containing leukotrienes by rat-liver microsomes (1987), Eur. J. Biochem., 170, 77-85.
Organisms: Rattus norvegicus
Natural substrates and products: (7E,9E,11Z,14Z)-(5S,6R)-6-(cystein-S-yl)-5-hydroxyicosa-7,9,11,14-tetraenoate + NADPH + O2 -> 20-hydroxy-leukotriene E4 + NADP+ + H2O (metabolism of leukotriene E4 and N-acetyl-leukotriene E4 in rat liver microsomes)
Substrates and products: (7E,9E,11Z,14Z)-(5S,6R)-6-(cystein-S-yl)-5-hydroxyicosa-7,9,11,14-tetraenoate + NADPH + O2 -> 20-hydroxy-leukotriene E4 + NADP+ + H2O (leukotriene E4; product: omega-hydroxy-leukotriene E4); N-acetyl-leukotriene E4 + NADPH + O2 -> N-acetyl-omega-hydroxy-leukotriene E4 + NADP+ + H2O (at a rate six times lower than leukotriene E4)
Cofactors: NADPH; O2
Localisation: microsome
Source tissue: kidney (the specific activity is about 12times lower than for liver); liver (highest activity); lung (the specific activity is about 12times lower than for liver)
Temperature optimum: 37 °C (assay at)

Huwyler, J.; Jedlitschky, G.; Keppler, D.; Gut, J. Halothane metabolism. Impairment of hepatic omega-oxidation of leukotrienes in vivo and in vitro (1992), Eur. J. Biochem., 206, 869-897.
Organisms: Rattus norvegicus
Substrates and products: (7E,9E,11Z,14Z)-(5S,6R)-6-(cystein-S-yl)-5-hydroxyicosa-7,9,11,14-tetraenoate + NADPH + O2 -> 20-hydroxy-leukotriene E4 + NADP+ + H2O (leukotriene E4; product: omega-hydroxy-leukotriene E4); N-acetyl-leukotriene E4 + NADPH + O2 -> N-acetyl-omega-hydroxy-leukotriene E4 + NADP+ + H2O
Cofactors: NADPH; O2
Inhibitors (-): (6Z,8E,10E,14Z)-(5S,12R)-5,12-dihydroxyeicosa-6,8,10,14-tetraenoate (competitively inhibits leukotriene E4 omega-oxidation); Halothane (induces a transient decrease in leukotriene omega-oxidation both in vivo and in vitro, halothane metabolism-dependent trifluoracetylation of hepatic target proteins might play a role in the inactivation of the enzyme)
Ki: 0.08 mM for (6Z,8E,10E,14Z)-(5S,12R)-5,12-dihydroxyeicosa-6,8,10,14-tetraenoate
Localisation: microsome
Source tissue: liver

Enzyme: EC 1.14.13.34: leukotriene-E4 20-monooxygenase.
Synonyms: leukotriene-E4 omega-hydroxylase, oxygenase, leukotriene E4 20-mono
KEGG pathways: Arachidonic acid metabolism
Orning 1987, Protein: male Sprague Dawley rats
Huwyler 1992, Protein: phenobarbital-treated; male Sprague Dawley rats